CYP1A2, cytochrome P450, family 1, subfamily A, polypeptide 2 (Homo sapiens)

Lipid-related gene in the LIPID MAPS Proteome Database (LMP000430). Gene ID 1544. UniProt P05177.

Synonyms: CP12; P3-450; P450(PA)
Map Location: 15q24.1
EC Number: 1.14.14.1
Summary: This gene encodes a member of the cytochrome P450 superfamily of enzymes. The cytochrome P450 proteins are monooxygenases which catalyze many reactions involved in drug metabolism and synthesis of cholesterol, steroids and other lipids. The protein encoded by this gene localizes to the endoplasmic reticulum and its expression is induced by some polycyclic aromatic hydrocarbons (PAHs), some of which are found in cigarette smoke. The enzyme's endogenous substrate is unknown; however, it is able to metabolize some PAHs to carcinogenic intermediates. Other xenobiotic substrates for this enzyme include caffeine, aflatoxin B1, and acetaminophen. The transcript from this gene contains four Alu sequences flanked by direct repeats in the 3' untranslated region. [provided by RefSeq, Jul 2008]
Biophysicochemical Properties: Kinetic parameters: KM=4 uM for 2-amino-6-methyldipyrido[1,2-a:3',2'-d]imidazole ; KM=21 uM for 2-amino-3-methylimidazo[4,5-f]quinoline ; KM=26 uM for 2-amino-2,4-dimethylimidazo[4,5-f]quinoline ; KM=27 uM for 2-amino-3,8-dimethylimidazo[4,5-f]quinoxaline ; KM=71 uM for 2-amino-1-methyl-6-phenylimidazo[4,5-b]pyridine ; KM=25 uM for phenacetin ;
Catalytic Activity: RH + reduced flavoprotein + O(2) = ROH + oxidized flavoprotein + H(2)O.
Cofactor: Name=heme; Xref=ChEBI
Function: Cytochromes P450 are a group of heme-thiolate monooxygenases. In liver microsomes, this enzyme is involved in an NADPH-dependent electron transport pathway. It oxidizes a variety of structurally unrelated compounds, including steroids, fatty acids, and xenobiotics. Most active in catalyzing 2-hydroxylation. Caffeine is metabolized primarily by cytochrome CYP1A2 in the liver through an initial N3-demethylation. Also acts in the metabolism of aflatoxin B1 and acetaminophen. Participates in the bioactivation of carcinogenic aromatic and heterocyclic amines. Catalizes the N-hydroxylation of heterocyclic amines and the O- deethylation of phenacetin.
Induction: By nicotine, omeprazole, phenobarbital, primidone and rifampicin.
Similarity: Belongs to the cytochrome P450 family.
Subcellular Location: Endoplasmic reticulum membrane; Peripheral membrane protein. Microsome membrane; Peripheral membrane protein.
Tissue Specificity: Liver.
KEGG pathways: Chemical carcinogenesis; Steroid hormone biosynthesis
GO function: aromatase activity (IEA); caffeine oxidase activity (IDA); demethylase activity (IDA); electron carrier activity (TAS); enzyme binding (IPI); heme binding (IDA); iron ion binding (IEA); monooxygenase activity (IDA); oxidoreductase activity (IDA); oxidoreductase activity, acting on paired donors, with incorporation or reduction of molecular oxygen, reduced flavin or flavoprotein as one donor, and incorporation of one atom of oxygen (IMP)
GO process: alkaloid metabolic process (IDA); arachidonic acid metabolic process (TAS); cellular respiration (IEA); cellular response to cadmium ion (IEA); dibenzo-p-dioxin metabolic process (IEA); drug catabolic process (IMP); drug metabolic process (IDA); epoxygenase P450 pathway (TAS); exogenous drug catabolic process (IDA); heterocycle metabolic process (IDA); hydrogen peroxide biosynthetic process (IEA); lung development (IEA); methylation (TAS); monocarboxylic acid metabolic process (IDA); monoterpenoid metabolic process (IDA); omega-hydroxylase P450 pathway (TAS); oxidation-reduction process (IDA); oxidative deethylation (IDA); oxidative demethylation (IDA); porphyrin-containing compound metabolic process (IEA); post-embryonic development (IEA); regulation of gene expression (IEA); response to estradiol (IEA); response to lipopolysaccharide (IEA); small molecule metabolic process (TAS); steroid catabolic process (IMP); toxin biosynthetic process (IDA); xenobiotic metabolic process (TAS)
GO component: endoplasmic reticulum membrane (TAS); intracellular membrane-bounded organelle (IDA)
Domains: Cytochrome P450; Cytochrome P450, E-class, group I; Cytochrome P450, E-class, group I, CYP1; Cytochrome P450, conserved site